Pathways of putrescine, GABA, ornithine, and arginine degradation
Putrescine Catabolism is a Metabolic Response to Several Stresses in Escherichia coli. Barbara L. Schneider, et al. Mol Microbiol. ;88(3):537-550. PMC3633691, F1

Pathways of putrescine, GABA, ornithine, and arginine degradation. Enzymes 1–4 constitute the transaminase pathway of putrescine degradation. Enzymes 5–10 define the glutamylated putrescine (GP) pathway of putrescine degradation. Enzymes 11–15 show the pathway of arginine degradation. Ornithine is degraded by AstA-dependent succinylation (not shown), which generates succinyl ornithine (). The transaminase and GP pathways are independently regulated (). Ntr regulators control the transaminase pathway and the arginine catabolic pathway (enzymes 1–4 and 11–15), but none of the other enzymes (; ; ) (this paper). The putrescine-binding PuuR repressor regulates the GP pathway (enzymes 5–10) (). In other words, putrescine induces. PuuC is a broadly specific dehydrogenase that oxidizes three different aldehydes: ABAL, γ-glutamyl ABAL, and SSA (). Abbreviations: ABAL, γ-aminobutyraldehyde; GABA, γ-aminobutyric acid; SSA, succinic semialdehyde; αKG, α-ketoglutarate; GLT, glutamate: and GSA, glutamic semialdehyde.
